MNXR204160: reaction in the MetaNetX namespace

Reaction: 1-alkyl 2-acylglycerol (MNXM1563900) + phosphate (MNXM9) = 1-alkyl 2-acylglycerol 3-phosphate (MNXM1563902) + H2O (WATER)
Mass and charge balanced.
Compounds:
- 1-alkyl 2-acylglycerol (MNXM1563900; vmhM:ak2g_hs), C4H6O4*2, charge 0, SMILES [*]OC[C@H](CO)OC([*])=O
- phosphate (MNXM9; chebi:43474), HO4P, charge -2, SMILES [H]OP(=O)([O-])[O-]
- 1-alkyl 2-acylglycerol 3-phosphate (MNXM1563902; vmhM:ak2gp_hs), C4H5O7P*2, charge -2, SMILES [*]OCC(COP(=O)([O-])[O-])OC([*])=O
- H2O (WATER; mnx:WATER), H2O, charge 0, SMILES [H]O[H]

The same reaction in each source database:
- VMH AGLPH: Water + 1-alkyl 2-acylglycerol 3-phosphate => hydrogenphosphate + 1-alkyl 2-acylglycerol
